Pathway figure: Hypothetical scheme of the signaling mechanisms linking M3 and M4 to regulation KC motility and integrin expression
Paper: Novel signaling pathways mediating reciprocal control of keratinocyte migration and wound epithelialization through M3 and M4 muscarinic receptors. Alex I. Chernyavsky, et al. J Cell Biol. 2004 Jul 19;166(2):261-272. PMC2172302, F6

Caption: Hypothetical scheme of the signaling mechanisms linking M3 and M4 to regulation KC motility and integrin expression. The signaling cascades originating at M3 and M4 include distinct stimulatory (→) and inhibitory (•••) steps and converge at the common effector pathway involving Rho proteins.
